Organism: Bacillus subtilis 168
Source: SubtiWiki

Genes in order:
1. dra (BSU_39420): deoxyribose-phosphate aldolase
2. nupC (BSU_39410): pyrimidine nucleoside transport protein
3. pdp (BSU_39400): pyrimidine nucleoside phosphorylase

Repressed by: ccpA, deoR
Sigma factor: sigA

Operon: dra to pdp operon
